EC 3.1.3.48: protein-tyrosine-phosphatase (BRENDA) (part 13 of 26)
Reaction: [a protein]-tyrosine phosphate + H2O = [a protein]-tyrosine + phosphate
Localisation in Homo sapiens: cytosol [Boivin 1986, Roome 1988, Tonks 1988b, Waheed 1988, Clari 1986, Lau 1989, Barr 2006, Kiyan 2008, Rodriguez-Ubreva 2010]; plasma membrane [Boivin 1986, Tonks 1988b, Lau 1989, Harder 1994, Lountos 2018, Tabernero 2018]; cytoskeleton (50% membrane-bound, 30% bound to the cytoskeleton, 20% cytosolic) [Gu 1996]; cytosol (50% membrane-bound, 30% bound to the cytoskeleton, 20% cytosolic) [Gu 1996]; plasma membrane (50% membrane-bound, 30% bound to the cytoskeleton, 20% cytosolic) [Gu 1996]; intracellular [Cohen 1999, Ottana 2017]; cytosol (cytoplasmic segment of CD45) [Tonks 1990]; cytoplasm [Wabakken 2002, Evdokimov 2006, Owens 2007]; nucleus [Wabakken 2002, Owens 2007]; soluble (isolation from cell lysate) [Wu 2006]; membrane [Barr 2006]; nucleus (SHP-2 can dephosphorylate STAT1 in cell nucleus) [Kiyan 2008]; cytosol (SHP-2) [Kakazu 2008]; membrane (PTP1B) [Kakazu 2008]; cytosol (PTPD1 localizes along actin filaments and at adhesion plaques) [Carlucci 2008]; cytoplasm (at least a subset of PTP1B is localized to the cytoplasm and most likely to the endoplasmic reticulum) [Ishino 2008]; endoplasmic reticulum (at least a subset of PTP1B is localized to the cytoplasm and most likely to the endoplasmic reticulum) [Ishino 2008]; nucleus (some punctate staining is observed in nuclei) [Ishino 2008]; SHP-1 is a nontransmembrane protein tyrosine phosphatase expressed in most cells [Ahn 2008]; endoplasmic reticulum (PTP1B is localized on the cytoplasmic face of the endoplasmic reticulum) [Bakke 2015]; cell surface (receptor protein tyrosine phosphatases (PTPRs) are a family of cell surface receptor proteins) [Srinivasan 2016]; membrane (receptor protein tyrosine phosphatases (PTPRs) are a family of cell surface receptor proteins) [Srinivasan 2016]; receptor protein tyrosine phosphatase subtype delta has a cell adhesion extracellular domain and two cytoplasmic protein tyrosine phosphatase (PTP) domains [Srinivasan 2016]; membrane (a structurally unique transmembrane protein tyrosine phosphatase) [Jiang 2015]
Source tissue in Homo sapiens: erythrocyte [Boivin 1986, Clari 1986]; placenta [Roome 1988, Tonks 1988a, Tonks 1988b, Waheed 1988, Bakke 2015]; A-431 cell [Brautigan 1981, Lau 1989]; neutrophil receptor-type protein tyrosine phosphatase CD148 [Hundt 1997]; A-172 cell (human glioblastoma cell line) [Gu 1996]; bone marrow [Qi 2002]; monocyte [Wabakken 2002]; brain (fetal brain) [Puius 1997]; blood platelet (platelet lysate) [Lin 2004]; keratinocyte [Xu 2005]; JURKAT cell (pervanadate-stimulated) [Wu 2006]; BT-474 cell (breast carcinoma, high expression) [Rouleau 2006]; carcinoma cell (enzyme mRNA levels vary markedly in different tumor cell types, positive correlation between enzyme mRNA and protein level) [Rouleau 2006]; endothelium (increased expression in umbilical vascular endothelial cells and microvascular endothelial cells upon exposure to phorbol 12-myristate 13-acetate) [Rouleau 2006]; HCT-116 cell (colon carcinaoma cell, high expression) [Rouleau 2006]; MCF-7 cell (breast carcinoma, high expression) [Rouleau 2006]; SK-N-AS cell (neuroblastoma cell, high expression of enzyme) [Rouleau 2006]; endothelial cell [Evdokimov 2006]; brain [Jeong 2006a, Jeong 2006b, Price 2009]; skeletal muscle [Forte 2008, Kim 2007]; leukocyte [Kochinyan 2007]; T-lymphocyte [Kochinyan 2007, Zhang 2008c, Fukuda 2010]; HEK-293T cell [Iervolino 2006, Wang 2010, Zhao 2010]; thyroid cancer cell line [Iervolino 2006]; colon carcinoma cell [Varmeh-Ziaie 2007]; HCT-116 cell [Varmeh-Ziaie 2007]; osteosarcoma cell [Varmeh-Ziaie 2007]; U2-OS cell [Varmeh-Ziaie 2007]; WI-38 cell [Varmeh-Ziaie 2007]; hippocampus [Picha 2007]; JURKAT cell [Yu 2007, Krishnamurthy 2008]; testis [Kim 2007]; brain (PTPN5 and PTPRR) [Barr 2006]; brain cortex (PTPN5) [Barr 2006]; cerebellum (PTPRR) [Barr 2006]; hippocampus (PTPN5) [Barr 2006]; leukocyte (PTPN7) [Barr 2006]; marrow cell (PTPN7) [Barr 2006]; spleen (PTPN7) [Barr 2006]; striatum (PTPN5) [Barr 2006]; thymus (PTPN7) [Barr 2006]; blood platelet [Korporaal 2009]; hematopoietic cell [Korporaal 2009, Critton 2008, Xu 2008]; acute lymphoblastic leukemia cell [Wimmer-Kleikamp 2008]; LK-63 cell [Wimmer-Kleikamp 2008]; vascular smooth muscle cell [Kiyan 2008]; VSMC cell [Kiyan 2008]; lens (LMW-PTP is the predominant tyrosine phosphatase expressed in lens) [Tabernero 2008]; corneal epithelial cell [Kakazu 2008]; HCE cell [Kakazu 2008]; HEK-293 cell [Carlucci 2008, Chabot 2009, Ahn 2008, Zhang 2018]; MCF-7 cell [Carlucci 2008, Abdjul 2018]; pancreas [Welters 2008]
Source tissue in Homo sapiens: pancreatic beta cell [Welters 2008]; B-lymphocyte [Allsup 2008, Jiang 2015]; chronic lymphocytic leukemia cell [Allsup 2008]; hairy cell leukemia cell (HCL cells display increased expression of the phosphatases SPH-1 and SPH-2 as compared with normal B-lymphocytes, HCL cells require protein-tyrosine phosphatase activity for preservation of their viability) [Allsup 2008]; hairy-cell leukemia cell [Allsup 2008]; multiple myeloma cell [Kunnumakkara 2009]; U-266 cell [Kunnumakkara 2009]; cornea [Ishino 2008]; corneal endothelial cell [Ishino 2008]; corneal endothelial cell (localized in the endothelium of ex vivo corneas and in cultured cells) [Ishino 2008]; SW-480 cell [Ishino 2008]; angiomyolipoma cell [Boivin 2008]; SV7tert cell [Boivin 2008]; T-lymphocyte (TCPTP) [Qiu 2009]; MM1-S cell (a melphalan-sensitive myeloma cell line, from the peripheral blood cells of a patient with IgA myeloma, secretes lambda L chain, is negative for the presence of the EBV genome, and expresses leukocyte antigen DR, plasma cell Ag-1, and T9 and T10 antigens) [Ahn 2008]; SHP-1 is a nontransmembrane protein tyrosine phosphatase expressed in most cells [Ahn 2008]; myeloma cell [Ahn 2008]; SCC-4 cell (a head and neck squamous cell carcinoma cell line) [Ahn 2008]; U-266 cell (a plasmacytoma of B-cell origin producing monoclonal antibodies and interleukin-6) [Ahn 2008]; commercial preparation (purified recombinant enzyme) [Fukuda 2010]; commercial preparation (recombinant PTPB1) [Na 2009]; commercial preparation [Krishnamurthy 2008, Abdjul 2018]; astroglial cell [Price 2009]; glial cell [Price 2009]; neuronal cell [Price 2009]; smooth muscle cell [Xi 2008]; fibroblast (lung) [Bae 2009]; LL24 cell [Bae 2009]; lung [Bae 2009]; hematopoietic cell (SHP-1 is a hematopoietic cell-specific tyrosine phosphatase) [Rodriguez-Ubreva 2010]; PC-3 cell [Rodriguez-Ubreva 2010]; prostate epithelium [Rodriguez-Ubreva 2010]; commercial preparation (recombinant enzyme) [Dao 2009, Liu 2011]; carcinoma cell (PTPRZ1 is overexpressed in a number of tumors) [Wang 2010]; glioblastoma cell [Wang 2010]; HEP-3B cell [Wang 2010]; carcinoma cell [Zhao 2010]; colorectal cancer cell [Zhao 2010]; adipocyte [Bakke 2015]; colon [Tanase 2010]; HeLa cell [Tanase 2010]; breast cancer cell [Lountos 2018]; brain (PTPRdelta is predominantly expressed in the brain) [Srinivasan 2016]; A-549 cell [Abdjul 2018]; EJ-1 cell [Abdjul 2018]; Huh-7 cell [Abdjul 2018]; C2C12 cell [Ottana 2017]; Hep-G2 cell [Ottana 2017]
Source tissue in Homo sapiens: myotube [Ottana 2017]; MDA-MB-231 cell [Li 2018]; osteoclastic protein tyrosine phosphatase (PTP-oc) is mainly expressed in precursors of osteoclasts, including B lymphocytes, cells of the monocyte-macrophage lineage, and mature osteoclasts [Jiang 2015]; osteoclast [Jiang 2015]
Post-translational modification in Homo sapiens: no modification [Waheed 1988]; glycoprotein (N-linked glycosylation) [Sorio 1995]; phosphoprotein (p52 isoform of shc undergoes tyrosine phosphorylation after growth factor stimulation, which results in Grb2 recruitment and subsequent Ras and MAPK activation) [Xi 2008]; phosphoprotein (phosphorylation, possibly at Ser380, Thr382 and Thr383 at the C-terminal tail suppresses the activity of PTEN and D92A PTEN, dephosphorylation of recombinant wild-type PTEN and D92A PTEN leaads to a 2-5 fold increase in phosphatase activity. PTEN reacts with pY-SOP to form a phospho-PTEN protein. The phosphoPTEN protein is not the cysteinyl phosphoenzyme intermediate formed by transient phosphorylation of Cys124 in the course of phosphopeptide dephosphorylation reaction) [Chia 2010]; phosphoprotein (phosphorylation of PTPN12 at Ser19 changes its substrate interface, and by doing so, selectively decreases its activity toward the human epidermal growth factor receptor 2 (HER2)-pY1196 site, but not other HER2 phosphorylation sites or other known PTPN12 substrates. Phosphorylation of Ser19 by CDK2 specifically increases EGF-induced HER2-pY1196 and PAK1-pT423 phosphorylation. Phosphorylation of PTPN12 byCDK2 impairs recruitment of the serine/threonine-protein kinase 1 (PAK1) to HER2, resulting in the blockade of the HER2-pY1196-PAK1-T423 signaling pathway, thus increases tumor cell motility) [Li 2018]
Variants in Homo sapiens: C945S (site-directed mutagenesis of the essential cysteine residue to a serine in the islet cell antigen-related PTP results in the expression of the intracellular region which does not catalyze hydrolysis of 4-nitrophenyl phosphate) [Cui 1996]; truncated enzyme forms with reduced Km for 4-nitrophenyl phosphate [Hoppe 1994]; D284A (catalytically inactive, no significant effect on proliferation in human umbilical vein endothelial cells) [Thompson 2001]; F182H (isoform PTP1B, exchange of residue 182 with that of isoform PTPH1, modulation of functionality of catalytic center) [Pedersen 2004]; H182F (isoform PTP1B, exchange of residue 182 with that of isoform PTPB1, modulation of functionality of catalytic center) [Pedersen 2004]; D181A (substrate-trapping mutant, kinetic and thermodynamic characterization) [Xie 2002]; D181A/Q262A (substrate-trapping mutant, kinetic and thermodynamic characterization, very high affinity for epidermal growth factor receptor) [Xie 2002]; design of further substrate-trapping mutants [Xie 2002]; C258M (isoform PTP1B, mutation turns 1B isoform to PTPalpha-like enzyme in substrate recognition) [Peters 2000]; D48N (isoform PTP1B, mutation turns 1B isoform to PTPalpha-like enzyme in substrate recognition) [Peters 2000]; G259Q (isoform PTP1B, mutation turns 1B isoform to PTPalpha-like enzyme in substrate recognition) [Peters 2000]; M258C (isoform PTPalpha, mutation turns alpha isoform to PTP1B-like enzyme in substrate recognition) [Peters 2000]; N48D (isoform PTPalpha, mutation turns alpha isoform to PTP1B-like enzyme in substrate recognition) [Peters 2000]; Q259G (isoform PTPalpha, mutation turns alpha isoform to PTP1B-like enzyme in substrate recognition) [Peters 2000]; R47V (isoform PTP1B, mutation turns 1B isoform to PTPalpha-like enzyme in substrate recognition) [Peters 2000]; V47R (isoform PTPalpha, mutation turns alpha isoform to PTP1B-like enzyme in substrate recognition) [Peters 2000]; C455S (crystallization data) [Yang 2000]; C215D (active-site mutant, similar Km-values as wild type, but reduced kcat-values and activation by 1,2-epoxy-3-(p-nitrophenoxy)propane, use as substrate-trapping mutant) [Romsicki 2003b]; truncation mutant expressing the catalytic domain, significantly higher vmax and lower Km-values [Qi 2002]; R47V/D48N/M258C/G259Q (molecular dynamics simulations of the crystal structure, in comparison to wild-type, movement of Q262 is restricted) [Peters 2004]; D181A (substrate-trapping mutant) [Lee 2006, Liang 2005]
Variants in Homo sapiens: C215S (crystallization data, in complex with substrates bis-(para-phosphophenyl) methane and 4-nitrophenyl phosphate) [Puius 1997]; 416AA (of PTPalpha, Km-value similar to wild-type, up to 2fold activation by tetrasodium 2-(((2-(3-(((3-(5-((2,5-disulfonatophenyl)carbamoyl)-1H-benzimidazol-2-yl)phenyl)carbamoyl)amino)phenyl)-1H-benzimidazol-5-yl)carbonyl)amino)benzene-1,4-disulfonate) [McCain 2004]; 529AA (of PTPalpha, Km-value similar to wild-type, up to 11.6fold activation by tetrasodium 2-(((2-(3-(((3-(5-((2,5-disulfonatophenyl)carbamoyl)-1H-benzimidazol-2-yl)phenyl)carbamoyl)amino)phenyl)-1H-benzimidazol-5-yl)carbonyl)amino)benzene-1,4-disulfonate) [McCain 2004]; G496V (of PTPalpha, 70% increase in Km-value, up to 13.5fold activation by tetrasodium 2-(((2-(3-(((3-(5-((2,5-disulfonatophenyl)carbamoyl)-1H-benzimidazol-2-yl)phenyl)carbamoyl)amino)phenyl)-1H-benzimidazol-5-yl)carbonyl)amino)benzene-1,4-disulfonate) [McCain 2004]; D181A/Q262A (substrate-trapping mutant) [Liang 2005]; down-regulation of enzyme activity with small molecule inhibitors suppresses cell spreading and migration to fibronectin, increases Y527 phosphorylation in Src, and decreases phosphorylation of focal adhesion kinase, p130 Crk-associated substrate, and extracellular signal-regulated kinase 1/2 [Liang 2005]; D195A/C227S (optimized substrate-trap mutant, used for identification of physiological enzyme substrates) [Wu 2006]; S295F (affects minimally catalytic activity, significantly reduces the potency of inhibitors derived from 7-bromo-6-difluoromethylphosphonate 3-naphthalenenitrile) [Montalibet 2006]; G117E (mutant of PTP-1B, 45% increase in Km-value, decrease in kcat-value) [Asante-Appiah 2006]; L119V (of PTP-1B, 30% decrease in kcat-value, crystallization data) [Asante-Appiah 2006]; M114V (mutant of PTP-1B, activity similar to wild-type) [Asante-Appiah 2006]; V113I (mutant of PTP-1B, activity similar to wild-type) [Asante-Appiah 2006]; V113I/M114V (mutant of PTP-1B, 50% decrease in kcat-value) [Asante-Appiah 2006]; V121L (of isoform TCPTP, high increase in sensitivity against 4-((3E)-1-(1H-benzotriazol-1-yl)-1-(4-(difluoro(phosphono)methyl)benzyl)-4-phenylbut-3-en-1-yl)benzoic acid and (difluoro(4-((4E)-2-((4-fluorophenyl)carbonyl)-2-(4-(3-methyl-1,2,4-oxadiazol-5-yl)phenyl)-5-phenylpent-4-en-1-yl)phenyl)methyl)phosphonic acid) [Asante-Appiah 2006]; C473D (active site mutant, weak substrate affinity and dissociates rapidly) [Sohn 2007a]; C473S (strong substrate affinity and dissociates slowly) [Sohn 2007a]

References:
[Boivin 1986] Boivin, P.; Galand, C. The human red cell acid phosphatase is a phosphotyrosine protein phosphatase which dephosphorylates the membrane protein band 3 (1986), Biochem. Biophys. Res. Commun., 134, 557-564.
[Roome 1988] Roome, J.; O'Hare, T.; Pilch, P.F.; Brautigan, D.L. Protein phosphotyrosine phosphatase purified from the particulate fraction of human placenta dephosphorylates insulin and growth-factor receptors (1988), Biochem. J., 256, 493-500.
[Tonks 1988a] Tonks, N.K.; Diltz, C.D.; Fischer, E.H. Characterization of the major protein-tyrosine-phosphatases of human placenta (1988), J. Biol. Chem., 263, 6731-6737.
[Tonks 1988b] Tonks, N.K.; Diltz, C.D.; Fischer, E.H. Purification of the major protein-tyrosine-phosphatases of human placenta (1988), J. Biol. Chem., 263, 6722-6730.
[Waheed 1988] Waheed, A.; Laidler, P.M.; Wo, Y.Y.P.; Van Etten, R.L. Purification and physicochemical characterization of a human placental acid phosphatase possessing phosphotyrosyl protein phosphatase activity (1988), Biochemistry, 27, 4265-4273.
[Clari 1986] Clari, G.; Brunati, A.M.; Moret, V. Partial purification and characterization of phosphotyrosyl-protein phosphatase(s) from human erythrocyte cytosol (1986), Biochem. Biophys. Res. Commun., 137, 566-572.
[Brautigan 1981] Brautigan, D.L.; Bornstein, P.; Gallis, B. Phosphotyrosyl-protein phosphatase. Specific inhibition by Zn (1981), J. Biol. Chem., 256, 6519-6522.
[Lau 1989] Lau, K.H.W.; Farley, J.R.; Baylink, D.J. Phosphotyrosyl protein phosphatases (1989), Biochem. J., 257, 23-36.
[Hundt 1997] Hundt, M.; Schmidt, R.E. Functional characterization of receptor-type protein tyrosine phosphatase CD148 (HPTPeta/DEP-1) in Fcgamma receptor IIa signal transduction of human neutrophils (1997), Eur. J. Immunol., 27, 3532-3535.
[Gu 1996] Gu, M.; Majerus, P.W. The properties of the protein tyrosine phosphatase PTPMEG (1996), J. Biol. Chem., 271, 27751-27759.
[Cui 1996] Cui, L.; Yu, W.P.; DeAizpurua, H.J.; Schmidli, R.S.; Pallen, C.J. Cloning and characterization of islet cell antigen-related protein-tyrosine phosphatase (PTP), a novel receptor-like PTP and autoantigen in insulin-dependent diabetis (1996), J. Biol. Chem., 271, 24817-24823.
[Sorio 1995] Sorio, C.; Mendrola, J.; Lou, Z.; LaForgia, S.; Croce, C.M.; Huebner, K. Characterization of the receptor protein tyrosine phosphatase gene product PTPgamma: binding and activation by triphosphorylated nucleotides (1995), Cancer Res., 55, 4855-4864.
[Hoppe 1994] Hoppe, E.; Berne, P.F.; Stock, D.; Rasmussen, J.S.; Moller, N.P.H. Expression, purification and crystallization of human phosphotyrosine phosphatase 1B (1994), Eur. J. Biochem., 223, 1069-1077.
[Harder 1994] Harder, K.W.; Owen, P.; Wong, L.K.H.; Aebersold, R.; Clark-Lewis, I.; Jirik, F.R. Characterization and kinetic analysis of the intracellular domain of human protein tyrosine phosphatase beta (HPTPbeta) using synthetic phosphopeptides (1994), Biochem. J., 298, 395-401.
[Cohen 1999] Cohen, S.; Dadi, H.; Shaoul, E.; Sharfe, N.; Riofam, C.M. Cloning and characterization of a lymphoid-specific inducible human protein tyrosine phosphatase, Lyp (1999), Blood, 93, 2013-2024.
[Tonks 1990] Tonks, N.K.; Diltz, C.D.; Fischer, E.H. CD45, an integral membrane protein tyrosine phosphatase. Characterization of enzyme activity (1990), J. Biol. Chem., 256, 10674-10680.
[Thompson 2001] Thompson, L.J.; Jiang, J.; Madamanchi, N.; Runge, M.S.; Patterson, C. PTP-epsilon, a tyrosine phosphatase expressed in endothelium, negatively regulates endothelial cell proliferation (2001), Am. J. Physiol., 281, H396-H403.
[Pedersen 2004] Pedersen, A.K.; Guo, X.L.; Moller, K.B.; Peters, G.H.; Andersen, H.S.; Kastrup, J.S.; Mortensen, S.B.; Iversen, L.F.; Zhang, Z.Y.; Moller, N.P.H. Residue 182 influences the second step of protein-tyrosine phosphatase-mediated catalysis (2004), Biochem. J., 378, 421-433.
[Xie 2002] Xie, L.; Zhang, Y.L.; Zhang, Z.Y. Design and characterization of an improved protein tyrosine phosphatase substrate-trapping mutant (2002), Biochemistry, 41, 4032-4039.
[Peters 2000] Peters, G.H.; Iversen, L.F.; Branner, S.; Andersen, H.S.; Mortensen, S.B.; Olsen, O.H.; Moller, K.B.; Moller, N.P.H. Residue 259 is a key determinant of substrate specificity of protein-tyrosine phosphatases 1B and alpha (2000), J. Biol. Chem., 275, 18201-18209.
[Yang 2000] Yang, J.; Cheng, Z.; Niu, T.; Liang, X.; Zhao, Z.J.; Zhou, G.W. Structural basis for substrate specificity of protein-tyrosine phosphatase SHP-1 (2000), J. Biol. Chem., 275, 4066-4071.
[Romsicki 2003b] Romsicki, Y.; Scapin, G.; Beaulieu-Audy, V.; Patel, S.; Becker, J.W.; Kennedy, B.P.; Asante-Appiah, E. Functional characterization and crystal structure of the C215D mutant of protein-tyrosine phosphatase-1B (2003), J. Biol. Chem., 278, 29009-29015.
[Qi 2002] Qi, Y.; Zhao, R.; Cao, H.; Sui, X.; Krantz, S.B.; Zhao, Z.J. Purification and characterization of protein tyrosine phosphatase PTP-MEG2 (2002), J. Cell. Biochem., 86, 79-89.
[Wabakken 2002] Wabakken, T.; Hauge, H.; Funderud, S.; Aasheim, H.C. Characterization, expression and functional aspects of a novel protein tyrosine phosphatase epsilon isoform (2002), Scand. J. Immunol., 56, 276-285.
[Peters 2004] Peters, G.H.; Iversen, L.F.; Andersen, H.S.; Moller, N.P.; Olsen, O.H. Residue 259 in protein-tyrosine phosphatase PTP1B and PTPalpha determines the flexibility of glutamine 262 (2004), Biochemistry, 43, 8418-8428.
[Lee 2006] Lee, H.; Xie, L.; Luo, Y.; Lee, S.Y.; Lawrence, D.S.; Wang, X.B.; Sotgia, F.; Lisanti, M.P.; Zhang, Z.Y. Identification of phosphocaveolin-1 as a novel protein tyrosine phosphatase 1B substrate (2006), Biochemistry, 45, 234-240.
[Puius 1997] Puius, Y.A.; Zhao, Y.; Sullivan, M.; Lawrence, D.S.; Almo, S.C.; Zhang, Z.Y. Identification of a second aryl phosphate-binding site in protein-tyrosine phosphatase 1B: a paradigm for inhibitor design (1997), Proc. Natl. Acad. Sci. USA, 94, 13420-13425.
[McCain 2004] McCain, D.F.; Wu, L.; Nickel, P.; Kassack, M.U.; Kreimeyer, A.; Gagliardi, A.; Collins, D.C.; Zhang, Z.Y. Suramin derivatives as inhibitors and activators of protein-tyrosine phosphatases (2004), J. Biol. Chem., 279, 14713-14725.
[Lin 2004] Lin, S.Y.; Raval, S.; Zhang, Z.; Deverill, M.; Siminovitch, K.A.; Branch, D.R.; Haimovich, B. The protein-tyrosine phosphatase SHP-1 regulates the phosphorylation of alpha-actinin (2004), J. Biol. Chem., 279, 25755-25764.
[Liang 2005] Liang, F.; Lee, S.Y.; Liang, J.; Lawrence, D.S.; Zhang, Z.Y. The role of protein-tyrosine phosphatase 1B in integrin signaling (2005), J. Biol. Chem., 280, 24857-24863.
[Xu 2005] Xu, Y.; Tan, L.J.; Grachtchouk, V.; Voorhees, J.J.; Fisher, G.J. Receptor-type protein-tyrosine phosphatase-kappa regulates epidermal growth factor receptor function (2005), J. Biol. Chem., 280, 42694-42700.
[Wu 2006] Wu, J.; Katrekar, A.; Honigberg, L.A.; Smith, A.M.; Conn, M.T.; Tang, J.; Jeffery, D.; Mortara, K.; Sampang, J.; Williams, S.R.; Buggy, J.; Clark, J.M. Identification of substrates of human protein-tyrosine phosphatase PTPN22 (2006), J. Biol. Chem., 281, 11002-11010.
[Montalibet 2006] Montalibet, J.; Skorey, K.; McKay, D.; Scapin, G.; Asante-Appiah, E.; Kennedy, B.P. Residues distant from the active site influence protein-tyrosine phosphatase 1B inhibitor binding (2006), J. Biol. Chem., 281, 5258-5266.
[Asante-Appiah 2006] Asante-Appiah, E.; Patel, S.; Desponts, C.; Taylor, J.M.; Lau, C.; Dufresne, C.; Therien, M.; Friesen, R.; Becker, J.W.; Leblanc, Y.; Kennedy, B.P.; Scapin, G. Conformation-assisted inhibition of protein-tyrosine phosphatase-1B elicits inhibitor selectivity over T-cell protein-tyrosine phosphatase (2006), J. Biol. Chem., 281, 8010-8015.
[Rouleau 2006] Rouleau, C.; Roy, A.; St Martin, T.; Dufault, M.R.; Boutin, P.; Liu, D.; Zhang, M.; Puorro-Radzwill, K.; Rulli, L.; Reczek, D.; Bagley, R.; Byrne, A.; Weber, W.; Roberts, B.; Klinger, K.; Brondyk, W.; Nacht, M.; Madden, S.; Burrier, R.; Shankara, S.; Teicher, B.A. Protein tyrosine phosphatase PRL-3 in malignant cells and endothelial cells: expression and function (2006), Mol. Cancer Ther., 5, 219-229.
[Evdokimov 2006] Evdokimov, A.G.; Pokross, M.; Walter, R.; Mekel, M.; Cox, B.; Li, C.; Bechard, R.; Genbauffe, F.; Andrews, R.; Diven, C.; Howard, B.; Rastogi, V.; Gray, J.; Maier, M.; Peters, K.G. Engineering the catalytic domain of human protein tyrosine phosphatase beta for structure-based drug discovery (2006), Acta Crystallogr. Sect. D, 62, 1435-1445.
[Jeong 2006a] Jeong, D.G.; Cho, Y.H.; Yoon, T.S.; Kim, J.H.; Son, J.H.; Ryu, S.E.; Kim, S.J. Structure of human DSP18, a member of the dual-specificity protein tyrosine phosphatase family (2006), Acta Crystallogr. Sect. D, 62, 582-588.
[Sohn 2007a] Sohn, J.; Buhrman, G.; Rudolph, J. Kinetic and structural studies of specific protein-protein interactions in substrate catalysis by Cdc25B phosphatase (2007), Biochemistry, 46, 807-818.
[Forte 2008] Forte, E.; Orsatti, L.; Talamo, F.; Barbato, G.; De Francesco, R.; Tomei, L. Ezrin is a specific and direct target of protein tyrosine phosphatase PRL-3 (2008), Biochim. Biophys. Acta, 1783, 334-344.
[Kochinyan 2007] Kochinyan, S.; Sun, L.; Ghosh, I.; Barshevsky, T.; Xu, J.; Xu, M.Q. Use of intein-mediated phosphoprotein arrays to study substrate specificity of protein phosphatases (2007), Biotechniques, 42, 63-69.
[Iervolino 2006] Iervolino, A.; Iuliano, R.; Trapasso, F.; Viglietto, G.; Melillo, R.M.; Carlomagno, F.; Santoro, M.; Fusco, A. The receptor-type protein tyrosine phosphatase J antagonizes the biochemical and biological effects of RET-derived oncoproteins (2006), Cancer Res., 66, 6280-6287.
[Varmeh-Ziaie 2007] Varmeh-Ziaie, S.; Manfredi, J.J. The dual specificity phosphatase Cdc25B, but not the closely related Cdc25C, is capable of inhibiting cellular proliferation in a manner dependent upon its catalytic activity (2007), J. Biol. Chem., 282, 24633-24641.
[Picha 2007] Picha, K.M.; Patel, S.S.; Mandiyan, S.; Koehn, J.; Wennogle, L.P. The role of the C-terminal domain of protein tyrosine phosphatase-1B in phosphatase activity and substrate binding (2007), J. Biol. Chem., 282, 2911-2917.
[Jeong 2006b] Jeong, D.G.; Yoon, T.S.; Kim, J.H.; Shim, M.Y.; Jung, S.K.; Son, J.H.; Ryu, S.E.; Kim, S.J. Crystal structure of the catalytic domain of human MAP kinase phosphatase 5: structural insight into constitutively active phosphatase (2006), J. Mol. Biol., 360, 946-955.
[Owens 2007] Owens, D.M.; Keyse, S.M. Differential regulation of MAP kinase signalling by dual-specificity protein phosphatases (2007), Oncogene, 26, 3203-3213.
[Yu 2007] Yu, X.; Sun, J.P.; He, Y.; Guo, X.; Liu, S.; Zhou, B.; Hudmon, A.; Zhang, Z.Y. Structure, inhibitor, and regulatory mechanism of Lyp, a lymphoid-specific tyrosine phosphatase implicated in autoimmune diseases (2007), Proc. Natl. Acad. Sci. USA, 104, 19767-19772.
[Kim 2007] Kim, S.J.; Jeong, D.G.; Yoon, T.S.; Son, J.H.; Cho, S.K.; Ryu, S.E.; Kim, J.H. Crystal structure of human TMDP, a testis-specific dual specificity protein phosphatase: implications for substrate specificity (2007), Proteins, 66, 239-245.
[Barr 2006] Barr, A.J.; Knapp, S. MAPK-specific tyrosine phosphatases: new targets for drug discovery? (2006), Trends Pharmacol. Sci., 27, 525-530.
[Korporaal 2009] Korporaal, S.J.; Koekman, C.A.; Verhoef, S.; van der Wal, D.E.; Bezemer, M.; Van Eck, M.; Akkerman, J.W. Downregulation of platelet responsiveness upon contact with LDL by the protein-tyrosine phosphatases SHP-1 and SHP-2 (2009), Arterioscler. Thromb. Vasc. Biol., 29, 372-379.
[Critton 2008] Critton, D.A.; Tortajada, A.; Stetson, G.; Peti, W.; Page, R. Structural basis of substrate recognition by hematopoietic tyrosine phosphatase (2008), Biochemistry, 47, 13336-13345.
[Wimmer-Kleikamp 2008] Wimmer-Kleikamp, S.H.; Nievergall, E.; Gegenbauer, K.; Adikari, S.; Mansour, M.; Yeadon, T.; Boyd, A.W.; Patani, N.R.; Lackmann, M. Elevated protein tyrosine phosphatase activity provokes Eph/ephrin-facilitated adhesion of pre-B leukemia cells (2008), Blood, 112, 721-732.
[Kiyan 2008] Kiyan, J.; Haller, H.; Dumler, I. The tyrosine phosphatase SHP-2 controls urokinase-dependent signaling and functions in human vascular smooth muscle cells (2008), Exp. Cell Res., 315, 1029-1039.
[Tabernero 2008] Tabernero, L.; Aricescu, A.R.; Jones, E.Y.; Szedlacsek, S.E. Protein tyrosine phosphatases: structure-function relationships (2008), FEBS J., 275, 867-882.
[Xu 2008] Xu, D.; Qu, C.K. Protein tyrosine phosphatases in the JAK/STAT pathway (2008), Front. Biosci., 13, 4925-4932.
[Kakazu 2008] Kakazu, A.; Sharma, G.; Bazan, H.E. Association of protein tyrosine phosphatases (PTPs)-1B with c-Met receptor and modulation of corneal epithelial wound healing (2008), Invest. Ophthalmol. Vis. Sci., 49, 2927-2935.
[Carlucci 2008] Carlucci, A.; Gedressi, C.; Lignitto, L.; Nezi, L.; Villa-Moruzzi, E.; Avvedimento, E.V.; Gottesman, M.; Garbi, C.; Feliciello, A. Protein-tyrosine phosphatase PTPD1 regulates focal adhesion kinase autophosphorylation and cell migration (2008), J. Biol. Chem., 283, 10919-10929.
[Welters 2008] Welters, H.J.; Oknianska, A.; Erdmann, K.S.; Ryffel, G.U.; Morgan, N.G. The protein tyrosine phosphatase-BL, modulates pancreatic beta-cell proliferation by interaction with the Wnt signalling pathway (2008), J. Endocrinol., 197, 543-552.
[Allsup 2008] Allsup, D.; Harris, R.; Baker, P.; Cawley, J. Protein-tyrosine phosphatase activity maintains the viability of hairy cells and modulates their response to interferon-alpha (2008), Leuk. Lymphoma, 49, 2351-2358.
[Kunnumakkara 2009] Kunnumakkara, A.B.; Nair, A.S.; Sung, B.; Pandey, M.K.; Aggarwal, B.B. Boswellic acid blocks signal transducers and activators of transcription 3 signaling, proliferation, and survival of multiple myeloma via the protein tyrosine phosphatase SHP-1 (2009), Mol. Cancer Res., 7, 118-128.
[Chabot 2009] Chabot, C.; Spring, K.; Gratton, J.P.; Elchebly, M.; Royal, I. New role for the protein tyrosine phosphatase DEP-1 in Akt activation and endothelial cell survival (2009), Mol. Cell. Biol., 29, 241-253.
[Ishino 2008] Ishino, Y.; Zhu, C.; Harris, D.L.; Joyce, N.C. Protein tyrosine phosphatase-1B (PTP1B) helps regulate EGF-induced stimulation of S-phase entry in human corneal endothelial cells (2008), Mol. Vis., 14, 61-70.
[Boivin 2008] Boivin, B.; Zhang, S.; Arbiser, J.L.; Zhang, Z.Y.; Tonks, N.K. A modified cysteinyl-labeling assay reveals reversible oxidation of protein tyrosine phosphatases in angiomyolipoma cells (2008), Proc. Natl. Acad. Sci. USA, 105, 9959-9964.
[Zhang 2008c] Zhang, X.Y.; Bishop, A.C. Engineered inhibitor sensitivity in the WPD loop of a protein tyrosine phosphatase (2008), Biochemistry, 47, 4491-4500.
[Qiu 2009] Qiu, W.W.; Shen, Q.; Yang, F.; Wang, B.; Zou, H.; Li, J.Y.; Li, J.; Tang, J. Synthesis and biological evaluation of heterocyclic ring-substituted maslinic acid derivatives as novel inhibitors of protein tyrosine phosphatase 1B (2009), Bioorg. Med. Chem. Lett., 19, 6618-6622.
[Ahn 2008] Ahn, K.S.; Sethi, G.; Sung, B.; Goel, A.; Ralhan, R.; Aggarwal, B.B. Guggulsterone, a farnesoid X receptor antagonist, inhibits constitutive and inducible STAT3 activation through induction of a protein tyrosine phosphatase SHP-1 (2008), Cancer Res., 68, 4406-4415.
[Fukuda 2010] Fukuda, S.; Ohta, T.; Sakata, S.; Morinaga, H.; Ito, M.; Nakagawa, Y.; Tanaka, M.; Matsushita, M. Pharmacological profiles of a novel protein tyrosine phosphatase 1B inhibitor, JTT-551 (2010), Diabetes Obes. Metab., 12, 299-306.
[Na 2009] Na, M.; Kim, B.Y.; Osada, H.; Ahn, J.S. Inhibition of protein tyrosine phosphatase 1B by lupeol and lupenone isolated from Sorbus commixta (2009), J. Enzyme Inhib. Med. Chem., 24, 1056-1059.
[Krishnamurthy 2008] Krishnamurthy, D.; Karver, M.R.; Fiorillo, E.; Orru, V.; Stanford, S.M.; Bottini, N.; Barrios, A.M. Gold(I)-mediated inhibition of protein tyrosine phosphatases: a detailed in vitro and cellular study (2008), J. Med. Chem., 51, 4790-4795.
[Price 2009] Price, K.A.; Caragounis, A.; Paterson, B.M.; Filiz, G.; Volitakis, I.; Masters, C.L.; Barnham, K.J.; Donnelly, P.S.; Crouch, P.J.; White, A.R. Sustained activation of glial cell epidermal growth factor receptor by bis(thiosemicarbazonato) metal complexes is associated with inhibition of protein tyrosine phosphatase activity (2009), J. Med. Chem., 52, 6606-6620.
[Xi 2008] Xi, G.; Shen, X.; Clemmons, D.R. p66shc negatively regulates insulin-like growth factor I signal transduction via inhibition of p52shc binding to Src homology 2 domain-containing protein tyrosine phosphatase substrate-1 leading to impaired growth factor receptor-bound protein-2 membrane (2008), Mol. Endocrinol., 22, 2162-2175.
[Bae 2009] Bae, D.; Camilli, T.C.; Chun, G.; Lal, M.; Wright, K.; OBrien, T.J.; Patierno, S.R.; Ceryak, S. Bypass of hexavalent chromium-induced growth arrest by a protein tyrosine phosphatase inhibitor: enhanced survival and mutagenesis (2009), Mutat. Res., 660, 40-46.
[Rodriguez-Ubreva 2010] Rodriguez-Ubreva, F.J.; Cariaga-Martinez, A.E.; Cortes, M.A.; Romero-De Pablos, M.; Ropero, S.; Lopez-Ruiz, P.; Colas, B. Knockdown of protein tyrosine phosphatase SHP-1 inhibits G1/S progression in prostate cancer cells through the regulation of components of the cell-cycle machinery (2010), Oncogene, 29, 345-355.
[Dao 2009] Dao, T.T.; Nguyen, P.H.; Thuong, P.T.; Kang, K.W.; Na, M.; Ndinteh, D.T.; Mbafor, J.T.; Oh, W.K. Pterocarpans with inhibitory effects on protein tyrosine phosphatase 1B from Erythrina lysistemon Hutch (2009), Phytochemistry, 70, 2053-2057.
[Wang 2010] Wang, V.; Davis, D.A.; Veeranna, R.P.; Haque, M.; Yarchoan, R. Characterization of the activation of protein tyrosine phosphatase, receptor-type, Z polypeptide 1 (PTPRZ1) by hypoxia inducible factor-2 alpha (2010), PLoS ONE, 5, e9641.
[Zhao 2010] Zhao, Y.; Zhang, X.; Guda, K.; Lawrence, E.; Sun, Q.; Watanabe, T.; Iwakura, Y.; Asano, M.; Wei, L.; Yang, Z.; Zheng, W.; Dawson, D.; Willis, J.; Markowitz, S.D.; Satake, M.; Wang, Z. Identification and functional characterization of paxillin as a target of protein tyrosine phosphatase receptor T (2010), Proc. Natl. Acad. Sci. USA, 107, 2592-2597.
[Chia 2010] Chia, J.Y.; Gajewski, J.E.; Xiao, Y.; Zhu, H.J.; Cheng, H.C. Unique biochemical properties of the protein tyrosine phosphatase activity of PTEN-demonstration of different active site structural requirements for phosphopeptide and phospholipid phosphatase activities of PTEN (2010), Biochim. Biophys. Acta, 1804, 1785-1795.
[Liu 2011] Liu, Z.; Lee, W.; Kim, S.N.; Yoon, G.; Cheon, S.H. Design, synthesis, and evaluation of bromo-retrochalcone derivatives as protein tyrosine phosphatase 1B inhibitors (2011), Bioorg. Med. Chem. Lett., 21, 3755-3758.
[Bakke 2015] Bakke, J.; Haj, F.G. Protein-tyrosine phosphatase 1B substrates and metabolic regulation (2015), Semin. Cell Dev. Biol., 37, 58-65.
[Tanase 2010] Tanase, C.A. Histidine domain-protein tyrosine phosphatase interacts with Grb2 and GrpL (2010), PLoS ONE, 5, e14339.
[Lountos 2018] Lountos, G.; Kurussi, S.; Zhao, B.; Dyas, B.; Burke, T.J.; Ulrich, R.; Waugh, D. High-resolution crystal structures of the D1 and D2 domains of protein tyrosine phosphatase epsilon for structure-based drug design (2018), Acta Crystallogr. Sect. D, 74, 1015-1026 .
[Srinivasan 2016] Srinivasan, B.; Marks, H.; Mitra, S.; Smalley, D.M.; Skolnick, J. Catalytic and substrate promiscuity distinct multiple chemistries catalysed by the phosphatase domain of receptor protein tyrosine phosphatase (2016), Biochem. J., 473, 2165-2177 .
[Tabernero 2018] Tabernero, L.; Woodman, P. Dissecting the role of His domain protein tyrosine phosphatase/PTPN23 and ESCRTs in sorting activated epidermal growth factor receptor to the multivesicular body (2018), Biochem. Soc. Trans., 46, 1037-1046 .
[Zhang 2018] Zhang, L.; Ge, Y.; Song, H.M.; Wang, Q.M.; Zhou, C.H. Design, synthesis of novel azolyl flavonoids and their protein tyrosine Phosphatase-1B inhibitory activities (2018), Bioorg. Chem., 80, 195-203 .
[Abdjul 2018] Abdjul, D.B.; Yamazaki, H.; Kanno, S.I.; Kirikoshi, R.; Tomizawa, A.; Takahashi, O.; Maarisit, W.; Losung, F.; Rotinsulu, H.; Wewengkang, D.S.; Sumilat, D.A.; Kapojos, M.M.; Namikoshi, M. Absolute structures of wedelolide derivatives and structure-activity relationships of protein tyrosine phosphatase 1B inhibitory ent-kaurene diterpenes from aerial parts of Wedelia spp. collected in Indonesia and Japan (2018), Chem. Pharm. Bull., 66, 682-687 .
[Ottana 2017] Ottana, R.; Paoli, P.; Nass, A.; Lori, G.; Cardile, V.; Adornato, I.; Rotondo, A.; Graziano, A.C.E.; Wolber, G.; Maccari, R. Discovery of 4-[(5-arylidene-4-oxothiazolidin-3-yl)methyl]benzoic acid derivatives active as novel potent allosteric inhibitors of protein tyrosine phosphatase 1B in silico studies and in vitro evaluation as insulinomimetic and anti-inflammatory agents (2017), Eur. J. Med. Chem., 127, 840-858 .
[Li 2018] Li, H.; Yang, D.; Ning, S.; Xu, Y.; Yang, F.; Yin, R.; Feng, T.; Han, S.; Guo, L.; Zhang, P.; Qu, W.; Guo, R.; Song, C.; Xiao, P.; Zhou, C.; Xu, Z.; Sun, J.P.; Yu, X. Switching of the substrate specificity of protein tyrosine phosphatase N12 by cyclin-dependent kinase 2 phosphorylation orchestrating 2 oncogenic pathways (2018), FASEB J., 32, 73-82 .
[Jiang 2015] Jiang, H.; Sui, Y.; Cui, Y.; Lin, P.; Li, W.; Xing, S.; Wang, D.; Hu, M.; Fu, X. Expression, purification, and characterization of human osteoclastic protein-tyrosine phosphatase catalytic domain in Escherichia coli (2015), Protein Expr. Purif., 107, 7-12 .